The Spirochaete Outer Membrane Porin (S-OMP) Family (TC 1.B.56)

Transporter Classification Database family. Class 1: Channels/Pores; subclass 1.B: β-Barrel Porins.

Relapsing fever is a worldwide, endemic disease caused by several spirochetal species belonging to the genus Borrelia. During the recurring fever peaks, Borreliae proliferate quickly compared to the slow dissemination of Lyme disease Borrelia and therefore require efficient nutrient uptake from the blood of their hosts. Thein et al. (2008) described the first relapsing fever porin, which is present in the outer membranes of B. duttonii, B. hermsii, B. recurrentis, and B. turicatae. The pore-forming protein was designated Oms38, for outer membrane-spanning protein of 38 kDa. Oms38 was inserted with black lipid bilayers demonstrating that Oms38 forms small, water-filled channels of 80 pS in 1 M KCl that did not exhibit voltage-dependent closure. The Oms38 channel is slightl selective for anions and shows a ratio of permeability for cations over anions of 0.41 in KCl. Analysis of the deduced amino acid sequences demonstrated that Oms38 contains an N-terminal signal sequence which is processed under in vivo conditions. Oms38 is highly conserved within the four studied relapsing fever species, sharing an overall amino acid identity of 58% and with a strong indication for the presence of amphiphatic β-sheets. Homologues are found in Treponema species and Fibrobacter succinogens.

The generalized transport reaction catalyzed by Oms38 is:

molecules (in)→molecules (out) with slight anion selectivity.